tyrosine-protein kinase shark
KEGG ortholog K17512
Symbol: SHARK
EC: 2.7.10.2

## Pathways
* MAPK signaling pathway - fly (map04013)

## Functional classification
* KEGG Orthology (KO) > Brite Hierarchies > Protein families: metabolism > Protein kinases
* Enzymes > 2. Transferases > 2.7  Transferring phosphorus-containing groups > 2.7.10  Protein-tyrosine kinases > 2.7.10.2  non-specific protein-tyrosine kinase
* Protein kinases > Non-receptor tyrosine kinases > SYK family

## Genes in model organisms
* Drosophila melanogaster (fruit fly): Shark

## Cross-references
* GO: 0004715

## References
* Ferrante AW Jr et al. Shark, a Src homology 2, ankyrin repeat, tyrosine kinase, is expressed on the apical surfaces of ectodermal epithelia. Proc Natl Acad Sci U S A 92:1911-5 (1995) PMID:7892198
